EC 2.4.1.B77: alpha-(1->2) branching sucrase (BRENDA)
Synonyms: BRS-A, DSR-E

Fontagne-Faucher, C.; Monsan, P.; Remaud-Simeon, M.; Moulis, C. Inventory of the GH70 enzymes encoded by Leuconostoccitreum NRRL B-1299 - identification of three novel alpha-transglucosylases (2015), FEBS J., 282, 2115-2130 .
Organisms: Leuconostoc citreum, Leuconostoc citreum NRRL B-1299
Substrates and products: all the dextrans tested are branched by BRS-A and show 37% alpha-(1->2) linkages [Leuconostoc citreum, Leuconostoc citreum NRRL B-1299]; sucrose + dextran -> D-fructose + a (1->6)-dextran containing a (1->2)-alpha-D-glucose branch (dextran with mean degree of polymerization of 9) [Leuconostoc citreum, Leuconostoc citreum NRRL B-1299]
Specific activity: 12 µmol/min/mg (pH 9.0, temperature not specified in the publication) [Leuconostoc citreum]
Subunits: x * 145000, calculated from sequence [Leuconostoc citreum]
Cloning: expression in Escherichia coli [Leuconostoc citreum]
Names used: BRS-A [Leuconostoc citreum]

Brison, Y.; Malbert, Y.; Czaplicki, G.; Mourey, L.; Remaud-Simeon, M.; Tranier, S. Structural insights into the carbohydrate binding ability of an alpha-(1->2) branching sucrase from glycoside hydrolase family 70 (2016), J. Biol. Chem., 291, 7527-7540 .
Organisms: Leuconostoc citreum, Leuconostoc citreum NRRL B-1299
Substrates and products: sucrose + dextran -> D-fructose + a (1->6)-dextran containing a (1->2)-alpha-D-glucose branch (dextran with mean degree of polymerization of 9) [Leuconostoc citreum, Leuconostoc citreum NRRL B-1299]
Crystal structure: structure of N-terminally truncated dextransucrase DSR-E in complex with D-glucose, isomaltosyl, or isomaltotriosyl residues. The enzyme has three glucose-binding sites in the catalytic gorge and six additional binding sites at the surface of domains B, IV, and V [Leuconostoc citreum]
Names used: DSR-E [Leuconostoc citreum]

Imeddourene, A.; Esque, J.; Andre, I. Combining multi-scale modelling methods to decipher molecular motions of a branching sucrase from glycoside-hydrolase family 70 (2018), PLoS ONE, 13, e0201323 .
Organisms: Leuconostoc citreum, Leuconostoc citreum NRRL B-1299
Variants: large-scale molecular dynamics simulations on truncated variant DELTAN123-GB-CD2 derived from the bifunctional DSR-E reveal a cooperativity of low frequency twisting, bending and wobbling modes leading to the movement of two blocks formed respectively by domains A and C and domains IV and V, and connected via the domain B which forms a flexible structural hinge. The catalytic pocket is surrounded by highly flexible loops that may play a key role in the acceptor promiscuity of DELTAN123-GBD-CD2 [Leuconostoc citreum]

Faucard, P.; Grimaud, F.; Lourdin, D.; Maigret, J.; Moulis, C.; Remaud-Simeon, M.; Putaux, J.; Potocki-Veronese, G.; Rolland-Sabate, A. Macromolecular structure and film properties of enzymatically-engineered high molar mass dextrans (2018), Carbohydr. Polym., 181, 337-344 .
Organisms: Leuconostoc citreum, Leuconostoc citreum NRRL B-1299, Leuconostoc citreum NRRL B-742
Natural substrates and products: sucrose + (1->6)-alpha-D-glucan -> D-fructose + (1->6)-alpha-D-glucan containing a (1->2)-alpha-D-glucose branch [Leuconostoc citreum, Leuconostoc citreum NRRL B-742, Leuconostoc citreum NRRL B-1299]
Substrates and products: alpha(1->2) or alpha(1->3) branched dextrans with high molar masses and controlled architecture are synthesized using dextransucrase from Oenococcous kitahare DSM 17330 (DSR-OK), the branching sucrase from Leuconostoc citreum NRRL B-1299 (BRS-A) and the branching sucrase from Leuconostoc citreum NRRL B-742 (BRS-BDELTA1), all in cell-free extract from recombinant Escherichia coli strain BL21. Their molecular structure, solubility, conformation, film-forming ability, as well as their thermal and mechanical properties are determined, detailed overview. The pattern of the molar mass increase depends on the branching degree and the branching type, probably because of the different conformations due to the different flexibility and hindrance introduced by either the alpha(1->2) or the alpha(1->3) linkages [Leuconostoc citreum, Leuconostoc citreum NRRL B-742, Leuconostoc citreum NRRL B-1299]
Function: evolution (a distinct subgroup of sucrose-active enzymes is included in the GH70 family, corresponding to enzymes that display no polymerase activity, but efficiently transfer the glucosyl residue from sucrose to linear alpha(1->6) dextrans through the specific formation of single alpha(1->2) or alpha(1->3) linked glucosyl units. They are named branching sucrases (BRSs)) [Leuconostoc citreum]; branching induces a glass transition (Tg) depression (-10/-20°C) for amylopectin vs amylose and (-5/-10°C) for phytoglycogen vs amylopectin, which can be interpreted in terms of internal plasticization [Leuconostoc citreum]
pH optimum: 5.75 (assay at) [Leuconostoc citreum]
Temperature optimum: 20 °C (assay at) [Leuconostoc citreum]
Cloning: recombinant enzyme expression in Escherichia coli strain BL21 [Leuconostoc citreum]
Application: synthesis (alpha(1->2) or alpha(1->3) branched dextrans with high molar masses and controlled architecture are synthesized using dextransucrase from Oenococcous kitahare DSM 17330 (DSR-OK), the branching sucrase from Leuconostoc citreum NRRL B-1299 (BRS-A) and the branching sucrase from Leuconostoc citreum NRRL B-742 (BRS-BDELTA1), all in cell-free extract from recombinant Escherichia coli strain BL21. Their molecular structure, solubility, conformation, film-forming ability, as well as their thermal and mechanical properties are determined, detailed overview) [Leuconostoc citreum]
Names used: BRS-A [Leuconostoc citreum]